An enzyme

Reaction
* (1) 3 malonyl-CoA + 2 (S)-methylmalonyl-CoA + icosanoyl-[this enzyme] + 5 NADPH = C32-carboxyphthiodiolenone-[this enzyme] + 5 CoA + 5 NADP+ + 5 CO2 + 2 H2O
* (2) 3 malonyl-CoA + 2 (S)-methylmalonyl-CoA + docosanoyl-[this enzyme] + 5 NADPH = C34-carboxyphthiodiolenone-[this enzyme] + 5 CoA + 5 NADP+ + 5 CO2 + 2 H2O
* (3) 3 malonyl-CoA + 2 (S)-methylmalonyl-CoA + 19-(4-hydroxyphenyl)-nonadecanoyl-[this enzyme] + 5 NADPH = C37-(phenol)carboxyphthiodiolenone-[this enzyme] + 5 CoA + 5 NADP+ + 5 CO2 + 2 H2O
* (4) 3 malonyl-CoA + 2 (S)-methylmalonyl-CoA + 17-(4-hydroxyphenyl)heptadecanoyl-[this enzyme] + 5 NADPH = C35-(phenol)carboxyphthiodiolenone-[this enzyme] + 5 CoA + 5 NADP+ + 5 CO2 + 2 H2O

Substrates
* malonyl-CoA; (S)-methylmalonyl-CoA; icosanoyl-[this enzyme]; NADPH; docosanoyl-[this enzyme]; 19-(4-hydroxyphenyl)-nonadecanoyl-[this enzyme]; 17-(4-hydroxyphenyl)heptadecanoyl-[this enzyme]

Products
* C32-carboxyphthiodiolenone-[this enzyme]; CoA; NADP+; CO2; H2O; C34-carboxyphthiodiolenone-[this enzyme]; C37-(phenol)carboxyphthiodiolenone-[this enzyme]; C35-(phenol)carboxyphthiodiolenone-[this enzyme]

This enzyme is (phenol)carboxyphthiodiolenone synthase.
EC 2.3.1.292
Class: Transferases > Acyltransferases > Transferring groups other than aminoacyl groups
Systematic name: (methyl)malonyl-CoA:long-chain acyl-[(phenol)carboxyphthiodiolenone synthase] (methyl)malonyltransferase {carboxyphthiodiolenone-[(phenol)carboxyphthiodiolenone synthase]-forming}
Also called: ppsABCDE (gene names)

Comment
* The enzyme, which is a complex of five polyketide synthase proteins, is involved in the synthesis of the lipid core common to phthiocerols and phenolphthiocerols. The first protein, PpsA, can accept either a C18 or C20 long-chain fatty acyl, or a (4-hydroxyphenyl)-C17 or C19 fatty acyl. The substrates must first be adenylated by EC 6.2.1.59, long-chain fatty acid adenylase/transferase FadD26, which also loads them onto PpsA. PpsA then extends them using a malonyl-CoA extender unit. The PpsB protein adds the next malonyl-CoA extender unit. The absence of a dehydratase and an enoyl reductase domains in the PpsA and PpsB modules results in the formation of the diol portion of the phthiocerol moiety. PpsC adds a third malonyl unit (releasing a water molecule due to its dehydratase domain), PpsD adds an (R)-methylmalonyl unit, releasing a water molecule, and PpsE adds a second (R)-methylmalonyl unit, without releasing a water molecule. The incorporation of the methylmalonyl units results in formation of two branched methyl groups in the elongated product. The enzyme does not contain a thioesterase domain [2], and release of the products requires the tesA-encoded type II thioesterase [1].

Orthologs
* phthiocerol/phenolphthiocerol synthesis type-I polyketide synthase D (ppsD, K12443)
* phthiocerol/phenolphthiocerol synthesis type-I polyketide synthase B (ppsB, K12441)
* phthiocerol/phenolphthiocerol synthesis type-I polyketide synthase E (ppsE, K12444)
* phthiocerol/phenolphthiocerol synthesis type-I polyketide synthase C (ppsC, K12442)
* phthiocerol/phenolphthiocerol synthesis type-I polyketide synthase A (ppsA, K12440)

History
* EC 2.3.1.292 created 2019

References
* Rao A and Ranganathan A. Interaction studies on proteins encoded by the phthiocerol dimycocerosate locus of Mycobacterium tuberculosis. Mol Genet Genomics 272:571-9 (2004) PMID:15668773
* Trivedi OA et al. Dissecting the mechanism and assembly of a complex virulence mycobacterial lipid. Mol Cell 17:631-43 (2005) PMID:15749014
